Lysine biosynthesis in Arabidopsis thaliana
Subsystem of OptFlux repository model AraGEM, a genome-scale metabolic model of Arabidopsis thaliana. It holds 14 reactions and 12 genes.

reaction | equation | compartment | EC | gene rule | PMID
bifunctional aspartate kinase/homoserine dehydrogenase / AK-HSDH | ATP_c + L-Aspartate_c <-> ADP_c + 4-Phospho-L-aspartate | cytosol | 1.1.1.3 | AK-HSDH I or AK-HSDH II | -
semialdehyde dehydrogenase family protein | L-Aspartate 4-semialdehyde + Orthophosphate_c + NADP+ <-> 4-Phospho-L-aspartate + NADPH + H+_c | cytosol | 1.2.1.11 | AT1G14810 | -
bifunctional aspartate kinase/homoserine dehydrogenase / AK-HSDH | L-Homoserine + NAD+ <-> L-Aspartate 4-semialdehyde + NADH + H+_c | cytosol | 1.1.1.3 | AK-HSDH I or AK-HSDH II | -
dihydrodipicolinate reductase-related protein | L-2,3-Dihydrodipicolinate + NADH + H+_c -> 2,3,4,5-Tetrahydrodipicolinate + NAD+ | cytosol | 1.3.1.26 | CRR1 | -
Succinyl-CoA:2,3,4,5-tetrahydropyridine-2,6-dicarboxylate N-succinyltransferase | Succinyl-CoA + 2,3,4,5-Tetrahydrodipicolinate + H2O_c -> CoA_c + N-Succinyl-2-L-amino-6-oxoheptanedioate | cytosol | 2.3.1.117 | - | -
N-Succinyl-L-2,6-diaminoheptanedioate:2-ocoglytarate amino-transferase | N-Succinyl-2-L-amino-6-oxoheptanedioate + L-Glutamate_c -> N-Succinyl-LL-2,6-diaminoheptanedioate + 2-Oxoglutarate_c | cytosol | 2.6.1.17 | - | -
LL-diaminopimelate aminotransferase | LL-2,6-Diaminoheptanedioate + 2-Oxoglutarate_c <-> 2,3,4,5-Tetrahydrodipicolinate + L-Glutamate_c + H2O_c | cytosol | 2.6.1.83 | AGD2 | -
N-Succinyl-LL-2,6-diaminoheptanedioate amidohydrolase | N-Succinyl-LL-2,6-diaminoheptanedioate + H2O_c -> Succinate_c + LL-2,6-Diaminoheptanedioate | cytosol | 3.5.1.18 | - | -
diaminopimelate epimerase family protein | LL-2,6-Diaminoheptanedioate <-> meso-2,6-Diaminoheptanedioate | cytosol | 5.1.1.7 | AT3G53580 | -
diaminopimelate decarboxylase, putative / DAP carboxylase, putative | meso-2,6-Diaminoheptanedioate -> L-Lysine + CO2_c | cytosol | 4.1.1.20 | AT3G14390 or AT5G11880 | -
lysyl-tRNA synthetase, putative / lysine--tRNA ligase, putative | ATP_c + L-Lysine + tRNA(Lys)_c -> AMP_c + Pyrophosphate_c + L-Lysyl-tRNA(Lys)_c | cytosol | 6.1.1.6 | ATKRS-1 or OVA5 | -
LKR (SACCHAROPINE DEHYDROGENASE) | N6-(L-1,3-Dicarboxypropyl)-L-lysine + NAD+ + H2O_c <-> L-Lysine + 2-Oxoglutarate_c + NADH + H+_c | cytosol | 1.5.1.7, 1.5.1.8, 1.5.1.9 | AT4G33150 | -
LKR (SACCHAROPINE DEHYDROGENASE) | N6-(L-1,3-Dicarboxypropyl)-L-lysine + NADP+ + H2O_c <-> L-Lysine + 2-Oxoglutarate_c + NADPH + H+_c | cytosol | 1.5.1.7, 1.5.1.8, 1.5.1.9 | AT4G33150 | -
dihydrodipicolinate synthase 2 (DHDPS2) | L-Aspartate 4-semialdehyde + Pyruvate_c -> L-2,3-Dihydrodipicolinate + 2 H2O_c | cytosol | 4.2.1.52 | DHDPS2 | -

Genes: AT3G14390, AT5G11880, AK-HSDH I, AK-HSDH II, AT1G14810, DHDPS2, AT3G53580, ATKRS-1, OVA5, CRR1, AGD2, AT4G33150